Organism: Aster yellows witches'-broom phytoplasma (strain AYWB)

Member: Elongation factor P, gene efp (AYWB_445), UniProt Q2NJ31
  Location: Cytoplasm
  Function: Involved in peptide bond synthesis. Stimulates efficient translation and peptide-bond synthesis on native or reconstituted 70S ribosomes in vitro. Probably functions indirectly by altering the affinity of the ribosome for aminoacyl-tRNA, thus increasing their reactivity as acceptors for peptidyl transferase.
  Evidence for the pathway: by sequence model

Pathway: polypeptide chain elongation (protein biosynthesis) in Aster yellows witches'-broom phytoplasma (strain AYWB).
